Relations of Homo sapiens DYRK1A in Comparative Toxicogenomics Database, through Pathway Commons
This database curates links between chemicals and genes. Its gene-to-gene pairs are inferred by rule, often only because both genes are linked to the same chemical, so the cited papers may not show a direct effect.

DYRK1A changes the state of CCND1 [PMID 10766840, 11751903, 15735756, 16103118, 16153639, 16504004 and 22 more]; MAPT [PMID 8318230, 8506352, 8858002, 8930358, 9062903, 9614189 and 200 more].
DYRK1A has its state changed by AQP7 [PMID 11972053, 32406909]; AQP9 [PMID 11972053, 19341753, 32406909]; AS3MT [PMID 28537708, 32406909]; CTSL [PMID 23968587, 32406909]; CXCL8 [PMID 25435355, 28238931]; GSTO1 [PMID 16930657, 32406909]; HSPA1A [PMID 25435355, 31730894]; OGA; PNP [PMID 12928150, 19248796, 32406909]; SLCO1B1 [PMID 16479312, 32406909].
DYRK1A is affected by (-)-epigallocatechin 3-gallate [PMID 12534346]; 2,3,7,8-tetrachlorodibenzodioxine [PMID 21296121]; 5-iodotubercidin [PMID 26953159]; CGP 52608 [PMID 28238834]; Licochalcone A [PMID 31838052]; N(alpha)-methyl-L-tryptophan [PMID 31054353]; Resveratrol [PMID 12569576]; SU6656 [PMID 12534346]; Silver [PMID 26014281]; acrylamide [PMID 32763439]; aflatoxin B1 [PMID 27153756]; anthra[1,9-cd]pyrazol-6(2H)-one [PMID 12534346]; aristolochic acid A [PMID 33212167]; arsenite(3-) [PMID 32406909]; benzo[a]pyrene [PMID 25435355]; benzo[a]pyrene diol epoxide I [PMID 19150397]; bisphenol A [PMID 31601247]; caffeine [PMID 35688186]; cannabidiol [PMID 28025562]; copper(II) sulfate [PMID 19549813]; coumarin [PMID 35688186]; enzyme inhibitor [PMID 23301498]; formaldehyde [PMID 20655997]; fulvestrant [PMID 31601247]; glycyrin [PMID 31838052].
DYRK1A is affected by harmine [PMID 21573099]; hydrogen peroxide [PMID 20044591]; irinotecan [PMID 15956246]; leflunomide [PMID 28988120]; licocoumarone; ozone [PMID 35430440]; seliciclib [PMID 12534346]; sunitinib [PMID 31533062]; trichostatin A [PMID 28542535]; urethane [PMID 28818685]; valproic acid [PMID 23179753, 25979313].
DYRK1A is in a complex with G3BP1; RORA.